MNXR204962: reaction in the MetaNetX namespace

Reaction: Glycyl-Aspartate (MNXM1371300) [side 1] = Glycyl-Aspartate (MNXM1371300) [side 2]
Mass and charge balanced. Transport between compartments.
Compounds:
- Glycyl-Aspartate (MNXM1371300; chebi:193741), C6H10N2O5, charge 0, SMILES NCC(=O)NC(CC(=O)O)C(=O)O

The same reaction in each source database:
- VMH GLYASPtex: Glycyl-L-aspartate [extracellular] => Glycyl-L-aspartate [periplasm]
